Organism: Homo sapiens
Source: CORUM
Cell line: human monocytes (PBMC); U937 cells
Purification: coimmunoprecipitation
Reference: PMID 10092105

Subunits (3):
- PLG (plasminogen): Plasminogen
- IGF2R (insulin like growth factor 2 receptor): Cation-independent mannose-6-phosphate receptor
- PLAUR (plasminogen activator, urokinase receptor): Urokinase plasminogen activator surface receptor

Complex: IGF2R-PLAUR-PLG complex
Transforming growth factor- beta1 (TGF- beta1) is a critical cytokine for cell proliferation and differentiation. It is secreted by many cells in a latent pro-form (LTGF- beta1) from which biologically active TGF- beta1 is released. M6P/IGFII-R directly interacts with uPA-R and also binds Plg (plasminogen). Moreover, the M6P/IGFII-R - uPA-R complex can simultaneously recruit the ligands uPA, Plg and LTGF- beta1, and controls uPA-mediated activation of Plg to Plm for TGF-beta1 release. Plasmin generated from Plg in the complex mediates release of TGF-beta1 when M6P/IGFII-R is associated with uPA-R.
Synonyms: (M6P/IGFII-R)-(uPA-R)-PLG complex
Functions: insulin-like growth factor receptor binding; urokinase plasminogen activator receptor activity; plasminogen activation
Disease: TGF-beta1 null mice exhibit a disastrous phenotype including multiorgan inflammatory syndrome, lack of Langerhans cells, progressive growth retardation and death by 4 weeks of age.
Drugs: We have not found any information about the effect of aminocaproic acid, tranexamic acid, aprotinin, reteplase, tenecteplase, urokinase, and alteplase on the IGF2R-PLAUR-PLG complex.
